Organism: Arabidopsis thaliana
Source: AraCyc 15.0

Reactions in order:
1. stearoyl-CoA + malonyl-CoA + H+ => 3-oxoicosanoyl-CoA + CO2 + coenzyme A (EC 2.3.1.199)
   enzyme: 3-oxo-arachidoyl-CoA synthase, encoded by FAE1 (AT4G34520.1); evidence: experimental, PMID 16449229, 12135493
   enzyme: 3-oxo-arachidoyl-CoA synthase, encoded by KCS1 (AT1G01120.1); evidence: experimental, PMID 16765910
2. 3-oxoicosanoyl-CoA + NADPH + H+ => (3R)-3-hydroxy-arachidoyl-CoA + NADP+ (EC 1.1.1.330)
   enzyme: 3-oxo-arachidoyl-CoA reductase, encoded by KCR1 (AT1G67730.1); evidence: experimental, PMID 19439572
3. (3R)-3-hydroxy-arachidoyl-CoA => trans-arachido-2-enoyl-CoA + H2O (EC 4.2.1.134)
   enzyme: 3-hydroxy-arachidoyl-CoA dehydratase, encoded by PAS2 (AT5G10480.3); located in endoplasmic reticulum membrane; evidence: experimental, PMID 18799749
4. trans-arachido-2-enoyl-CoA + NADPH + H+ => icosanoyl-CoA + NADP+ (EC 1.3.1.93)
   enzyme: trans-arachidon-2-enoyl-CoA reductase, encoded by CER10 (AT3G55360.1); evidence: experimental, PMID 14673020, 5829606
5. icosanoyl-CoA + malonyl-CoA + H+ => 3-oxo-behenoyl-CoA + CO2 + coenzyme A (EC 2.3.1.199)
   enzyme: 3-oxo-behenyl-CoA synthase, encoded by KCS1 (AT1G01120.1); evidence: experimental, PMID 16765910
6. 3-oxo-behenoyl-CoA + NADPH + H+ => (3R)-3-hydroxy-behenoyl-CoA + NADP+ (EC 1.1.1.330)
   enzyme: 3-oxo-behenoyl-CoA reductase, encoded by KCR1 (AT1G67730.1); evidence: experimental, PMID 19439572
7. (3R)-3-hydroxy-behenoyl-CoA => trans-docos-2-enoyl-CoA + H2O (EC 4.2.1.134)
   enzyme: 3-hydroxy-behenoyl-CoA dehydratase, encoded by PAS2 (AT5G10480.3); located in endoplasmic reticulum membrane; evidence: experimental, PMID 18799749
8. trans-docos-2-enoyl-CoA + NADPH + H+ => docosanoyl-CoA + NADP+ (EC 1.3.1.93)
   enzyme: trans-docosan-2-enoyl-CoA reductase, encoded by CER10 (AT3G55360.1); evidence: experimental, PMID 14673020, 5829606
9. docosanoyl-CoA + malonyl-CoA + H+ => 3-oxo-lignoceroyl-CoA + CO2 + coenzyme A (EC 2.3.1.199)
   no enzyme is linked to this step in the database
10. 3-oxo-lignoceroyl-CoA + NADPH + H+ => (3R)-3-hydroxy-lignoceroyl-CoA + NADP+ (EC 1.1.1.330)
   enzyme: 3-oxo-lignoceroyl-CoA reductase, encoded by KCR1 (AT1G67730.1); evidence: experimental, PMID 19439572
11. (3R)-3-hydroxy-lignoceroyl-CoA => trans-lignocer-2-enoyl-CoA + H2O (EC 4.2.1.134)
   enzyme: 3-hydroxy-lignoceroyl-CoA dehydratase, encoded by PAS2 (AT5G10480.3); located in endoplasmic reticulum membrane; evidence: experimental, PMID 18799749
12. trans-lignocer-2-enoyl-CoA + NADPH + H+ => lignoceroyl-CoA + NADP+ (EC 1.3.1.93)
   enzyme: trans-lignocero-2-enoyl-CoA reductase, encoded by CER10 (AT3G55360.1); evidence: experimental, PMID 14673020, 5829606
13. lignoceroyl-CoA + malonyl-CoA + H+ => 3-oxo-cerotoyl-CoA + CO2 + coenzyme A (EC 2.3.1.199)
   enzyme: 3-oxo-cerotoyl-CoA synthase, encoded by AT1G25450.1; evidence: computational
   enzyme: 3-oxo-cerotoyl-CoA synthase, encoded by CER6 (AT1G68530.1); evidence: experimental, PMID 22284369
14. 3-oxo-cerotoyl-CoA + NADPH + H+ => (3R)-3-hydroxy-cerotoyl-CoA + NADP+ (EC 1.1.1.330)
   enzyme: 3-oxo-cerotoyl-CoA reductase, encoded by KCR1 (AT1G67730.1); evidence: experimental, PMID 19439572
15. (3R)-3-hydroxy-cerotoyl-CoA => trans-cerot-2-enoyl-CoA + H2O (EC 4.2.1.134)
   enzyme: 3-hydroxy-cerotoyl-CoA dehydratase, encoded by PAS2 (AT5G10480.3); located in endoplasmic reticulum membrane; evidence: experimental, PMID 18799749
16. trans-cerot-2-enoyl-CoA + NADPH + H+ => cerotoyl-CoA + NADP+ (EC 1.3.1.93)
   enzyme: trans-cerot-2-enoyl-CoA reductase, encoded by CER10 (AT3G55360.1); evidence: experimental, PMID 14673020, 5829606

Genes (27): KCS18, KCS1, KCR1, PAS2, CER10, KCS5, KCS6, KCR2, AT4G11410, AT4G23420, AT4G24050, AT2G37540, Tic32-IVa, AT5G02540, AT5G50130, AT1G64590, RAN2, RAN3, RAN-1, AIM1, MFP2, SCP2, AT5G60335, ECH2, AT5G59770, AT3G45770, KCS11

This is the pathway very long chain fatty acid biosynthesis II

Identifier: PWY-7036
Synonyms: cerotate biosynthesis; hexacosanoate biosynthesis
Pathway class: Fatty Acid Biosynthesis
Linked pathways: stearoyl-CoA -> stearate biosynthesis II (bacteria and plants)
Evidence: experimental
References: PMID 16950653

Summary:
General Background

Fatty acids are carboxylic acids with a long unbranched aliphatic tail. Even though fatty acids derived from natural fats and oils are usually at least 8 carbon atoms long, carboxylic acids as short as n-butanoate (4 carbon atoms) are considered to be fatty acids.

Fatty acids are often classified into four groups by their lengths:

Short-chain fatty acids (SCFA) are fatty acids with aliphatic tails of fewer than six carbons.

Medium-chain fatty acids (MCFA) are fatty acids with aliphatic tails of 6-12 carbons.

Long-chain fatty acids (LCFA) are fatty acids with aliphatic tails of 13-21 carbons.

Very-long-chain fatty acids (VLCFA) are fatty acids with aliphatic tails of 22 carbons or longer.

Very-long-chain fatty acids are components of eukaryotic cells and are involved in many different physiological functions in different organisms. They are abundant in some tissues, for example as constituents of myelin in the brain or of storage triacylglycerols in plant seeds, and are components of plant cuticular waxes [PMID 14581464] (see cuticular wax biosynthesis), of sphingolipids [PMID 16730802], and of the lipid barrier of the skin. They are also involved in the pathways for protein trafficking and for the synthesis of the glycosylphostphatidylinositol (GPI) lipid anchor [PMID 16980694].

About This Pathway

VLCFAs are synthesized in eukaryotes in the endoplasmic reticulum (ER) by a membrane-bound enzyme complex known as the elongase [PMID 10907783]. This complex catalyzes the sequential additions of C2 moieties from malonyl-CoA to preformed C18 acyl groups derived from the de novo fatty acid biosynthesis pathway. Each elongation cycle is composed of 4 reactions: condensation of a long-chain acyl-CoA and malonyl-CoA to form a 3-oxoacyl-CoA, reduction to a 3-hydroxyacyl-CoA, dehydration to a trans-2-enoyl-CoA, and a final reduction to yield a chain-elongated fatty acyl-CoA [PMID 16950653, 16564093].

While the reactions catalyzed by the elongase are similar to those of de novo fatty acid biosynthesis (see palmitate biosynthesis I (animals) and palmitate biosynthesis II (bacteria and plants)), there are several differences between the elongase complex and the fatty acid synthase (FAS) complex. In animals and yeast all of the functions of FAS are present in either one (mammals) or two (yeast) large multidomain subunits (see human fatty acid synthase and yeast fatty acid synthase). The elongase, on the other hand, is composed of four enzymes that catalyze independent reactions, similarly to the bacterial/plants FAS systems. In addition, the elongase always utilizes malonyl-CoA as the C2 donor unit, while FAS uses either malonyl-CoA (in yeast and animals) or amlonyl-[acp] in bacteria and plants. 

The elongase accepts long-chain fatty acids [usually palmitate(C16) or stearate (C18)] made by the cytosolic fatty acid synthase complex, and produces arachidate (C20), behenate (C22), lignocerate (C24), cerotate (26) or even longer acids. 

The four enzymes that form the elongase complex are very-long-chain 3-oxoacyl-CoA synthase or condensing enzyme [PMID 11341960], very-long-chain 3-oxoacyl-CoA reductase, very-long-chain 3-hydroxyacyl-CoA dehydratase and very-long-chain enoyl-CoA reductase. While only one enzyme catalyzes each of the last three reactions of the cycle (respectively), the first step (the condensation of the 2 carbons from malonyl-CoA to the nascent acyl-CoA) is catalyzed by several different enzymes, each of which has a different preference for its substrates (for example, in yeast both the ELO2 and ELO3 genes encode condensing enzymes that participate in the elongase complex). These enzymes, which are also the rate-limiting step in the cycle, thus determine the length of the final acyl-CoA produced by the complex they participate in [PMID 11113186].
